# RSRC1
Organism: Homo sapiens
Identifier: Q96IZ7
Protein name: Serine/Arginine-related protein 53

Regulation collected from pathway and interaction resources:
1. Signalling regulators without a cited paper, each acts on RSRC1: TRIM24 [PhosphoPoint]
2. AR (Androgen receptor) regulates transcription of RSRC1 [HTRIdb; PMID 20610535]
3. FOXP3 (Forkhead box protein P3) regulates transcription of RSRC1 [HTRIdb; PMID 20554955]
4. Binding partners, no direction known: ACTR3B [HPRD, SPIKE; PMID 16169070]; EEF1A1 [HPRD, SPIKE; PMID 16169070]; GDF9 [HPRD, SPIKE; PMID 16169070]; JMJD6 [HINT, Lit-BM-17; PMID 33961781, 21555454, 23455924, 26186194]; LSM2 [HPRD, SPIKE; PMID 16169070]; SRPK2 [HINT, InnateDB, IntAct; PMID 23602568, 33961781]; UTP14A [HPRD, SPIKE; PMID 16169070]; YWHAG [HINT, SPIKE; PMID 17353931, 36931259, 17145710]

Intercellular roles and location: intracellular